MNXR203569: reaction in the MetaNetX namespace

Reaction: 4-(2-amino-3-hydroxyphenyl)-2,4-dioxobutanoate + L-phenylalanine = 3-hydroxy-L-kynurenine + 3-phenylpyruvate
Mass and charge balanced.
Compounds:
- 4-(2-amino-3-hydroxyphenyl)-2,4-dioxobutanoate (MNXM4997; chebi:157756), C10H8NO5, charge -1, SMILES NC1=C(C(=O)CC(=O)C(=O)[O-])C=CC=C1O
- L-phenylalanine (MNXM741664; chebi:58095), C9H11NO2, charge 0, SMILES [NH3+][C@@H](CC1=CC=CC=C1)C(=O)[O-]
- 3-hydroxy-L-kynurenine (MNXM728564; chebi:58125), C10H12N2O4, charge 0, SMILES NC1=C(O)C=CC=C1C(=O)C[C@H]([NH3+])C(=O)[O-]
- 3-phenylpyruvate (MNXM730221; chebi:18005), C9H7O3, charge -1, SMILES O=C([O-])C(=O)CC1=CC=CC=C1

The same reaction in each source database:
- Rhea 82431: 3-hydroxy-L-kynurenine + 3-phenylpyruvate = 4-(2-amino-3-hydroxyphenyl)-2,4-dioxobutanoate + L-phenylalanine
